PEP5 (SGD:S000004844)
GO-CAM causal activity model. Organism: Saccharomyces cerevisiae S288C.

Annotated activities:
- PEP5 acts in late endosome to vacuole transport [PMID 11422941]
- PEP5 acts in histone catabolic process [PMID 22570702]
- PEP5 acts in regulation of SNARE complex assembly [PMID 18385512]
- PEP5 acts in Golgi to endosome transport [PMID 11422941]
- PEP5 acts in obsolete vesicle tethering [PMID 27307091]
- PEP5 acts in vacuole fusion, non-autophagic [PMID 10944212]
- PEP5 has ubiquitin protein ligase activity; input HHF1; input HHF2 [PMID 22570702]
- PEP5 has zinc ion binding [PMID 30358795]
Other statements:
- PEP5 (contributes to phosphatidylinositol binding) [PMID 16601699]
- PEP5 (located in fungal-type vacuole membrane) [PMID 10944212]
- PEP5 (part of CORVET complex) [PMID 17488625]
- PEP5 (part of HOPS complex) [PMID 10944212]